methylxanthine N(3)-demethylase
Rhea reaction RHEA:36287

Enzyme classification: EC 1.14.13.179, methylxanthine N(3)-demethylase
Equation: theobromine + NADPH + O2 + H(+) = 7-methylxanthine + formaldehyde + NADP(+) + H2O
Left side:
- theobromine: CHEBI:28946; formula C7H8N4O2, charge 0; SMILES Cn1cnc2c1c(=O)[nH]c(=O)n2C
- NADPH [NADPH(4−)]: CHEBI:57783; formula C21H26N7O17P3, charge -4; SMILES NC(=O)C1=CN([C@@H]2O[C@H](COP(=O)([O-])OP(=O)([O-])OC[C@H]3O[C@@H](n4cnc5c(N)ncnc54)[C@H](OP(=O)([O-])[O-])[C@@H]3O)[C@@H](O)[C@H]2O)C=CC1
- O2 [dioxygen]: CHEBI:15379; formula O2, charge 0; SMILES O=O
- H(+) [hydron]: CHEBI:15378; formula H, charge 1; SMILES [H+]
Right side:
- 7-methylxanthine: CHEBI:48991; formula C6H6N4O2, charge 0; SMILES Cn1cnc2[nH]c(=O)[nH]c(=O)c21
- formaldehyde: CHEBI:16842; formula CH2O, charge 0; SMILES C=O
- NADP(+) [NADP(3−)]: CHEBI:58349; formula C21H25N7O17P3, charge -3; SMILES NC(=O)c1ccc[n+]([C@@H]2O[C@H](COP(=O)([O-])OP(=O)([O-])OC[C@H]3O[C@@H](n4cnc5c(N)ncnc54)[C@H](OP(=O)([O-])[O-])[C@@H]3O)[C@@H](O)[C@H]2O)c1
- H2O [water]: CHEBI:15377; formula H2O, charge 0; SMILES O
Reaction SMILES (left to right): CN1C=NC2=C1C(=O)NC(=O)N2C.NC(=O)C1=CN([C@@H]2O[C@H](COP(=O)([O-])OP(=O)([O-])OC[C@H]3O[C@@H](N4C=NC5=C4N=CN=C5N)[C@H](OP(=O)([O-])[O-])[C@@H]3O)[C@@H](O)[C@H]2O)C=CC1.O=O.[H+]>>CN1C=NC2=C1C(=O)NC(=O)N2.[H]C([H])=O.NC(=O)C1=CC=C[N+]([C@@H]2O[C@H](COP(=O)([O-])OP(=O)([O-])OC[C@H]3O[C@@H](N4C=NC5=C4N=CN=C5N)[C@H](OP(=O)([O-])[O-])[C@@H]3O)[C@@H](O)[C@H]2O)=C1.[H]O[H]
Status: approved, chemically balanced.
Cross-references: MetaCyc RXN-11516; KEGG R07962

Enzymes curated in Swiss-Prot (1 proteins, 1 organisms):
- Pseudomonas putida (Arthrobacter siderocapsulatus): ndmB, Methylxanthine N3-demethylase NdmB (H9N290; experimental; PMID:22328667)

Literature: PMID:17009088, PMID:22328667, PMID:20966097
